Cell death pathways induced by gef/apoptin
Deciphering the Mechanism of Action Involved in Enhanced Suicide Gene Colon Cancer Cell Killer Effect Mediated by Gef and Apoptin. Blanca Cáceres, et al. Cancers (Basel). 2019 Feb;11(2):264. PMC6406936, Figure 6

Schematic representation of cell death pathways induced by gef/apoptin. gef/apoptin expression induces a decrease in DLD-1 cell growth and viability by triggering necrosis and apoptosis through both the intrinsic and extrinsic apoptotic pathways. Cellular stress induces apoptosis intrinsic pathway and activates the Bcl-2 family of proteins. Pore formation is then promoted by BAX oligomers in the outer mitochondrial membrane and releases various proteins including cytochrome c. Procaspase-9 is recruited by the apoptosome through cytochrome c induction, inducing the dimerization and activation of caspase-9. Caspase-9 activation triggers caspase cascade and finally induces executioner caspases-3. These caspases are responsible for cleavage of numerous cellular proteins, leading to apoptosis. In the extrinsic caspase-8 dependent pathway there are two different ways. The type I pathway, where caspase-8 directly cleaves and activates caspase-3 leading to cell death, and the type II pathway, wherecaspase-8 activates BAX leading to mitochondrial pore formation and the activation of the caspase cascade culminating in caspase-3 activation.

Text mining of the figure suggests these Homo sapiens genes: CASP12, CASP2, CASP1, CASP14, SLC2A4RG, TP53, CASP3, CASP9, CASP10, CASP6, CASP8, CASP4, CASP7, CASP5
